Pathway: carbamoyl phosphate degradation
Organism: Staphylococcus aureus (strain MW2)

Class: Metabolic intermediate metabolism

Sub-pathway: CO(2) and NH(3) from carbamoyl phosphate
Step 1 of 1: Carbamate kinase 1, gene arcC1 (MW1051), UniProt Q7A138, EC 2.7.2.2
  hydrogencarbonate + NH4(+) + ATP = carbamoyl phosphate + ADP + H2O + H(+) [RHEA:10152]
  Location: Cytoplasm
Step 1 of 1: Carbamate kinase 2, gene arcC2 (MW2553), UniProt P63556, EC 2.7.2.2
  hydrogencarbonate + NH4(+) + ATP = carbamoyl phosphate + ADP + H2O + H(+) [RHEA:10152]
  Location: Cytoplasm
